Pathway figure: Interferon-like antiviral response
Paper: Antiviral Defense and Innate Immune Memory in the Oyster. Timothy J. Green, et al. Viruses. 2018 Mar;10(3):133. PMC5869526, F1
Possible Homo sapiens genes, matched automatically to the figure's text: IFNR, TYK2, MYD88, CGAS, MAVS, RHD, ADAR

Caption: Conceptual diagram of the interferon-like antiviral response of Crassostrea gigas involving the TLR/NF-κB, RIG-1/MAVS, and putative cGAS/STING signaling pathways that result in the transcription of antiviral genes. The oyster genome encodes several novel toll-like receptors (TLRs) that lack transmembrane domains, implying they have a cytoplasmic function. These novel TLRs and downstream signaling adaptors are upregulated in response to OsHV-1 inoculation [,,]. The oyster has a functional RIG-1 pathway that senses the presence of cytoplasmic dsRNA (i.e., polyI:C) and signals via downstream MAVS and TRAF adaptors []. The transcription factor IRF appears to function downstream of oyster MAVS and activates the IFN promoter and IFN stimulated response elements (ISRE) in mammalian cells [,]. Activation of IRF and NF-κB results in their translocation to the cell nucleus, leading to the transcription of antiviral genes. It is not currently known if oysters have a functional cGAS/STING-dependent antiviral response (pathway highlighted with grey arrows) []. The oyster genome encodes a STING homologue with three N-terminal transmembrane domains followed by a STING domain []. Oyster STING binds cyclic dinucleotides (CDNs) [] and interacts with downstream TBK1 kinase []. Functional assays are required to determine if oyster cGAS binds cytosolic DNA and synthesizes CDNs. Note the unusual protein domains for RIG-like receptors and STING. Novel RIG-like receptors contain N-terminal death domains and novel STING either lack transmembrane domains or contain TIR domains []. TIR domain-containing proteins such as TLRs and interleukin-1 receptors are known to play key roles in innate immune signaling []. TLR, toll-like receptor; MyD88, myeloid differentiation primary response 88; IRAK, interleukin receptor-associated kinase; TRAF, TNF-receptor associated factor; IKK, IκB kinase; IκB, Inhibitor of κB; NF-κB, nuclear factor kappa-light-chain-enhancer of activated B cells; RIG-1, retinoic acid-inducible gene-1-like receptor; MAVS, mitochondria antiviral signaling protein; IFN, interferon; IRF, interferon regulatory factor; cGAS, cyclic GMP-AMP synthase; STING, stimulator of IFN genes; TBK1, tank binding kinase 1; STAT, signal transducer and activator of transcription; SOCS, suppressor of cytokine signaling; ISRE, IFN stimulated response element.
